MNXR193962: UDP-2,3-diacylglucosamine diphosphatase

Reaction: UMP (MNXM1104823) + lipid X (Brucella) (MNXM1132951) + 2 H(+) (MNXM1) = UDP-2-N-[(3R)-3-hydroxydodecanoyl]-3-N-[(3R)-3-hydroxyhexanoyl]-alpha-3-amino-3-deoxy-D-glucosamine (MNXM1132950) + H2O (WATER)
Mass and charge balanced.
Compounds:
- UMP (MNXM1104823; chebi:57865), C9H11N2O9P, charge -2, SMILES O=C1C=CN([C@@H]2O[C@H](COP(=O)([O-])[O-])[C@@H](O)[C@H]2O)C(=O)N1
- lipid X (Brucella) (MNXM1132951; metacycM:CPD2B4Q-14), C34H65N2O11P, charge -2, SMILES CCCCCCCCCCCCC[C@@H](O)CC(=O)N[C@H]1[C@H](O)[C@@H](CO)O[C@H](OP(=O)([O-])[O-])[C@@H]1NC(=O)C[C@H](O)CCCCCCCCC
- H(+) (MNXM1; mnx:PROTON), H, charge 1, SMILES [H+]
- UDP-2-N-[(3R)-3-hydroxydodecanoyl]-3-N-[(3R)-3-hydroxyhexanoyl]-alpha-3-amino-3-deoxy-D-glucosamine (MNXM1132950; metacycM:CPD2B4Q-13), C43H76N4O19P2, charge -2, SMILES CCCCCCCCCCCCC[C@@H](O)CC(=O)N[C@H]1[C@H](O)[C@@H](CO)O[C@H](OP(=O)([O-])OP(=O)([O-])OC[C@H]2O[C@@H](N3C=CC(=O)NC3=O)[C@H](O)[C@@H]2O)[C@@H]1NC(=O)C[C@H](O)CCCCCCCCC
- H2O (WATER; mnx:WATER), H2O, charge 0, SMILES [H]O[H]
EC numbers: 3.6.1.54 (UDP-2,3-diacylglucosamine diphosphatase)

The same reaction in each source database:
- MetaCyc RXN2B4Q-51: UDP-2-N-[(3R)-3-hydroxydodecanoyl]-3-N-[(3R)-3-hydroxyhexanoyl]-alpha-3-amino-3-deoxy-D-glucosamine + H2O => lipid X (Brucella) + UMP + 2 H+
